Organism: Homo sapiens
Assembly: Heterodimer

Components:
- ATP8B1 (Phospholipid-transporting ATPase IC, UniProt O43520), 1 copy
- CDC50B (Cell cycle control protein 50B, UniProt Q3MIR4), 1 copy

Disease: Cholestasis, progressive familial intrahepatic, 1 (PFIC1) [MONDO:0008892]: A disorder characterized by early onset of cholestasis that progresses to hepatic fibrosis, cirrhosis, and end-stage liver disease before adulthood.; Cholestasis, benign recurrent intrahepatic, 1 (BRIC1) [MONDO:0009469]: A disorder characterized by intermittent episodes of cholestasis without progression to liver failure. There is initial elevation of serum bile acids, followed by cholestatic jaundice which generally spontaneously resolves after periods of weeks to months. The cholestatic attacks vary in severity and duration. Patients are asymptomatic between episodes, both clinically and biochemically.; Cholestasis of pregnancy, intrahepatic 1 (ICP1) [EFO:0009048] A liver disorder of pregnancy. It presents during the second or, more commonly, the third trimester of pregnancy with intense pruritus which becomes more severe with advancing gestation and cholestasis. Cholestasis results from abnormal biliary transport from the liver into the small intestine. ICP1 causes fetal distress, spontaneous premature delivery and intrauterine death. ICP1 patients have spontaneous and progressive disappearance of cholestasis after delivery.
EC: 7.6.2.1
Rhea reactions: RHEA:38567
Evidence: physical interaction evidence used in manual assertion (ECO:0000353); intact:EBI-26441610
References: PMID 27458383, PMID 20961850, PMID 26567335, PMID 30509129, PMID 25315773

Complex: ATP8B1-CDC50B P4-ATPase complex
Complex Portal accession: CPX-6283
Also called: Class 1b flippase complex; ATP8B1-CDC50B flippase complex

A membrane pump which actively translocates, or flips, phospholipids across cell membranes from the exoplasmic to the cytoplasmic leaflet of the lipid bilayer. This generates and maintains membrane lipid asymmetry, a property essential for a wide variety of cellular processes such as vesicle budding and intracellular vesicle trafficking. Transport is accomplished by cyclic changes between two main enzyme conformations, during which the ATP8B1 ATPase is phosphorylated by ATP at a conserved aspartate residue (Asp-454) and subsequently dephosphorylated. CDC50 proteins are required for transport of P4‐ATPases from the endoplasmic reticulum to their final destinations and may also affect the catalytic cycle of the complex.

Properties: ATP-dependent phosphorylation induces a large rotational movement of the actuator domain of the ATPase around the phosphorylation site in the phosphorylation domain. This is accompanied by lateral shifts of the first and second transmembrane helices, thereby allowing phospholipid binding. The phospholipid head group passes through the hydrophilic cleft, while the acyl chain is exposed toward the lipid environment.

Gene Ontology: ATP binding (GO:0005524); ATPase activity (GO:0016887); phospholipid-translocating ATPase complex (GO:1990531); plasma membrane (GO:0005886); flippase activity (GO:0140327)